Organism: Homo sapiens
Source: CORUM
Cell line: Jurkat T cell nuclear extracts
Purification: coimmunoprecipitation; molecular sieving
Reference: PMID 18805794

Subunits (3):
- HDAC2 (histone deacetylase 2): Histone deacetylase 2
- GFI1 (growth factor independent 1 transcriptional repressor): Zinc finger protein Gfi-1
- AJUBA (ajuba LIM protein): LIM domain-containing protein ajuba

Complex: AJUBA-GFI1-HDAC2 complex
The majority of Gfi1 repression activity is dependent upon HDAC function. However, a residual repression activity is present in inhibitor-treated samples suggesting Gfi1 and Ajuba utilize as yet unidentified non-HDAC-dependent repression mechanism(s).
Functions: negative regulation of DNA-templated transcription
Disease: It has been demonstrated that SCN (severe congenital neutropenia)-associated mutations in GFI1 generate dominant-negative-acting proteins (GFI1N382S), which selectively deprepress GFI1 target genes such as CSF1. A SNAG domain mutant protein (Gfi1P2A) also functioned in a dominant negative manner;however, a protein with both mutations (Gfi1P2A N382S) lacked dominant negative activity.
